morin
Macaca mulatta, Comparative Toxicogenomics Database, MeSH C008548

Effects on cell and tissue processes:
- morin affects cholesterol metabolic process, in Plasma (PMID 33647205)
- [morin affects cholesterol metabolic process] which results in increased abundance of Cholesterol, LDL, in Plasma (PMID 33647205)
- morin results in decreased lipid biosynthetic process, in Liver (PMID 33647205)
